USA300HOU_0527 regulon
Staphylococcus aureus subsp. aureus USA300_TCH1516, Abasy Atlas

Targets (23):
- Sauraur_010100005796, possible competence protein comEA
- USA300HOU_1537, glycine dehydrogenase subunit 1
- aroK (USA300HOU_1539), shikimate kinase
- gcvPB (USA300HOU_1536), glycine dehydrogenase subunit 2
- Sauraur_010100006266, competence protein ComGD
- Sauraur_010100006241, aminomethyltransferase
- Sauraur_010100006246, shikimate kinase
- Sauraur_010100006261, hypothetical protein
- USA300HOU_1588, DNA polymerase III subunit delta
- Sauraur_010100005816, possible DNA-directed DNA polymerase III delta subunit
- USA300HOU_1546, competence protein ComGA
- USA300HOU_1545, competence protein ComGB
- USA300HOU_1544, competence protein ComGC
- USA300HOU_1543, hypothetical protein
- USA300HOU_1542, hypothetical protein
- USA300HOU_1541, hypothetical protein
- gcvT (USA300HOU_1538), glycine cleavage system aminomethyltransferase T
- USA300HOU_1590, competence protein ComEB
- USA300HOU_1591, competence protein comEA
- Sauraur_010100006276, competence protein ComGB
- Sauraur_010100006271, competence protein ComGC
- Sauraur_010100006236, glycine dehydrogenase (decarboxylating) subunit 1
- USA300HOU_1589, competence protein ComEC
